ZNG1A (COBW domain containing 1)
Signalling relations curated in SPIKE. Organism: Homo sapiens.

- Interacts with: CNIH4 (Y2H) [PMID 17145710]; METAP1 (Y2H) [PMID 17145710]; GCLM (Y2H) [PMID 17145710]; SSR4 (Y2H) [PMID 17145710]